MNXR170413: reaction in the MetaNetX namespace

Reaction: S-adenosyl-L-homocysteine (MNXM1102167) + H(+) (MNXM1) + an N,N,N-trimethylornithine lipid (MNXM742210) = S-adenosyl-L-methionine (MNXM1363767) + an N,N-dimethylornithine lipid (MNXM742209)
Mass and charge balanced.
Compounds:
- S-adenosyl-L-homocysteine (MNXM1102167; chebi:57856), C14H20N6O5S, charge 0, SMILES NC1=NC=NC2=C1N=CN2[C@@H]1O[C@H](CSCC[C@H]([NH3+])C(=O)[O-])[C@@H](O)[C@H]1O
- H(+) (MNXM1; mnx:PROTON), H, charge 1, SMILES [H+]
- an N,N,N-trimethylornithine lipid (MNXM742210; chebi:138481), C13H22N2O5*2, charge 0, SMILES [*]CC(=O)O[C@H]([*])CC(=O)N[C@@H](CCC[N+](C)(C)C)C(=O)[O-]
- S-adenosyl-L-methionine (MNXM1363767; chebi:59789), C15H23N6O5S, charge 1, SMILES C[S+](CC[C@H]([NH3+])C(=O)[O-])C[C@H]1O[C@@H](N2C=NC3=C2N=CN=C3N)[C@H](O)[C@@H]1O
- an N,N-dimethylornithine lipid (MNXM742209; chebi:138480), C12H20N2O5*2, charge 0, SMILES [*]CC(=O)O[C@H]([*])CC(=O)N[C@@H](CCC[NH+](C)C)C(=O)[O-]

The same reaction in each source database:
- Rhea 55036: an N,N-dimethylornithine lipid + S-adenosyl-L-methionine = an N,N,N-trimethylornithine lipid + S-adenosyl-L-homocysteine + H(+)
